Ortholog: thymosin beta 10
KEGG ortholog K13785
Symbol: TMSB10

Functional classification:
* KEGG Orthology (KO) > Brite Hierarchies > Protein families: signaling and cellular processes > Cytoskeleton proteins
* Cytoskeleton proteins > Eukaryotic cytoskeleton proteins > Actin filaments / Microfilaments > Actin-binding proteins > Thymosin

Genes in model organisms:
* Homo sapiens (human): TMSB10
* Mus musculus (house mouse): Tmsb10
* Rattus norvegicus (rat): Tmsb10l2, Tmsb10l1, Tmsb10l5, Tmsb10l4, Tmsb10l3, 120094661, 120095569, 120097800, 120102245, 120102436, Tmsb10

References:
* McCreary V et al. Sequence of a human kidney cDNA clone encoding thymosin beta 10. Biochem Biophys Res Commun 152:862-6 (1988) PMID:3365256
* Sribenja S et al. Advances in thymosin beta10 research: differential expression, molecular mechanisms, and clinical implications in cancer and other conditions. Cancer Invest 27:1016-22 (2009) doi:10.3109/07357900902849640
* Gomez-Marquez J and Anadon R. The beta-thymosins, small actin-binding peptides widely expressed in the developing and adult cerebellum. Cerebellum 1:95-102 (2002) doi:10.1007/BF02941895
